Protein complexes predicted from mass spectrometry experiments, hu.MAP 3.0, confidence level 6 of 6 (1 is the highest)
Organism: Homo sapiens
Each line gives the genes, then the name.

YJEFN3, ZBTB16, EID2, EID2B, PHAF1, BCAS3, MAGEE1, BCL2L10, WIPI2 -> Complex 14768.1
GCLM, MTPN, RCC2 -> Complex 14769.1
MAGEA3, MAGEA6, OMP, HMGXB4 -> Complex 14770.1
RPSA, ZNF335 -> Complex 14771.1
PHACTR2, POTEI, ANXA11, PFN3, ACTA2, ACTC1, ACTBL2, ABRA, LRRC20, COXFA4L2 -> Complex 14772.1
OAZ2, FOXA1, AZIN2 -> Complex 14773.1
IFITM5, ATXN3, POMZP3 -> Complex 14774.1
UROS, ENDOV, SEPHS2 -> Complex 14775.1
CCL16, RPS6KA4, MAPKAPK2, MAPK11, MAPK14, MAPKAPK3, DUSP7, SLX4IP, DUSP9, TTPAL, MKNK1, CCDC8, MKNK2 -> Complex 14776.1
CD44, HBEGF, EDA2R -> Complex 14777.1
PPIAL4G, TMEM220, DCHS1 -> Complex 14778.1
WDR47, KIF24, RHEX, GLIS2 -> Complex 14779.1
PCDHGA12, LTBP1, NPAP1, PCDHB14, PCDHGB7, PCDHGA9, PCDHGA8, PCDHGA7, PCDHGA4, PCDHGA3, PCDHGA10, PCDHA9, PCDHA11, PCDHAC2 -> Complex 14780.1
INPP4A, SORCS2, NXF3, NXT2 -> Complex 14781.1
TLR9, KCNG1 -> Complex 14782.1
BECN1, ATG14, PIK3C3, RUBCN, LRRC58, NRBF2, PIK3R4, RUBCNL, UVRAG -> Complex 14783.1
PPIP5K2, SPANXN2, GTF3C6, CHD7 -> Complex 14784.1
AGFG2, FAH, AGFG1 -> Complex 14785.1
TENT2, TENT5B, TENT5A, BCCIP -> Complex 14786.1
CXCL5, FBLN2 -> Complex 14787.1
ANO5, TMC4, DNAJC22 -> Complex 14788.1
HACD1, TIMM17B, SLC15A1, RNASEL, SLC25A28 -> Complex 14789.1
FNTA, FNTB, DGKZ -> Complex 14790.1
OSBP, VSX2, RAB3GAP1, USP33, USP20 -> Complex 14791.1
EFCAB14, ITGA5, LGALS1, ACE, CR2, TGM2, PTPRG, ITGA1, JAG1, MERTK, NECTIN1, FCN2, NUDT18, SDK1, GRAMD2A, MEGF9, PLA2G2E, NAGPA, HEG1 -> Complex 14792.1
KCNB1, SYNE1, MMP19 -> Complex 14793.1
ARHGEF11, PAK4, CARMIL1, PARM1, GMPPA, FAM124B, PAK5 -> Complex 14794.1
SEMA3D, GLA, SEMA3F, SEMA3A, SEMA3C, GAL3ST1 -> Complex 14795.1
AP5Z1, AP5B1, ZFYVE26, SPG11, AP5M1, AP5S1 -> Complex 14796.1
FSHR, FZD8, DNAJC18 -> Complex 14797.1
FRMD3, C15orf61, LCLAT1, ADAM32 -> Complex 14798.1
NEBL, SDK2, TAFA5, LRRC4B -> Complex 14799.1
DCST1, KCNG1 -> Complex 14800.1
ZNF785, ZNF688, KDM5C, GTF3C1, SCML4, GTF3C6, ZNF764, SMARCAD1, GTF3C4, PDZRN3, ATG4B, GTF3C5, GTF3C3 -> Complex 14801.1
TXK, AARSD1, PARD6G, RHOJ, TRIM45 -> Complex 14802.1
LPXN, PCNT, PTPN12, BTK, CEP68, PLEKHH2, PSTPIP2, PLEKHH1, R3HDM2, ZBTB12 -> Complex 14803.1
ZNF593, TNFRSF13B, MAGEB4, RNASEH1, SCAF4, C1QBP, RBM26, BNC2, BHLHA15, RBM23, ZNF579, CMAS, CHCHD10, ZFP91, LSM14B, RBM27, KLF13, LUC7L2, CHCHD2 -> Complex 14804.1
PIR, C2orf68, GNE -> Complex 14805.1
APOE, MMRN1, FIMP1 -> Complex 14806.1
ZNF197, ZNF213, ZNF263, ZSCAN9, ZNF500, ZNF202, ZSCAN22, ZNF18, ZNF24, ZKSCAN1, ZSCAN20, MZF1, ZNF165, SCAND1, ZNF174, ZKSCAN8, ZSCAN23, ZNF394, ZKSCAN2, SCAND3, KRABD2, ZSCAN30, ZSCAN29, ZNF444, ZSCAN1, C2CD4A, ZNF397, ZSCAN18, ZNF483, ZKSCAN4, ZNF496, PGBD1, ZNF396, ZKSCAN3, ZSCAN16, ZNF446, ZSCAN32, ZKSCAN7, ZNF215, ZNF232, ZKSCAN5, ZSCAN21 -> Complex 14807.1
